Relations of Homo sapiens ERN2 in HumanCyc, through Pathway Commons
The pairs below are inferred automatically from reactions and complexes. Any citations are for those, not for the pair itself.

ERN2 catalyses a step that follows the step catalysed by OGA [PMID 11788610].